# 7-BIA
Type: synthetic organic

Targets:
- RTP Type D [PTPRD] (inhibitor, inhibition; pIC50 5.5-6.0; human; PMID 30348770)
- RTP Type S [PTPRS] (inhibitor, inhibition; pIC50 4.4; human; PMID 9276730)